4,5-dihydroxyphthalate decarboxylase
KEGG ortholog K04102
Symbol: pht5
EC: 4.1.1.55

Reactions catalysed
  4,5-Dihydroxyphthalate <=> 3,4-Dihydroxybenzoate + CO2 (R01635)
  4-Hydroxyphthalate <=> 3-Hydroxybenzoate + CO2 (R05375)

Pathways
  Polycyclic aromatic hydrocarbon degradation (map00624)
  Metabolic pathways (map01100)
  Microbial metabolism in diverse environments (map01120)

Modules
  Phthalate degradation, phthalate => protocatechuate (M00623)

Functional classification
  Enzymes > 4. Lyases > 4.1  Carbon-carbon lyases > 4.1.1  Carboxy-lyases > 4.1.1.55  4,5-dihydroxyphthalate decarboxylase

Cross-references
  GO: 0018796

References
  Nomura Y et al. Genes in PHT plasmid encoding the initial degradation pathway of phthalate in Pseudomonas putida. J Ferment Bioeng 74:333-344 (1992) doi:10.1016/0922-338X(92)90028-S
